Organism: Saccharomyces cerevisiae S288C
EC: 2.7.1.12
Location: Cytoplasm
General function: Involved in ATP binding
Specific function: ATP + D-gluconate = ADP + 6-phospho-D- gluconate

## Pathways
Pentose phosphate pathway (ec00030)

## Metabolites
Adenosine triphosphate; 6-Phosphogluconic acid; Gluconic acid; D-gluconate; ADP

## Gene Ontology
Function: catalytic activity; transferase activity; transferase activity, transferring phosphorus-containing groups; binding; nucleoside binding; purine nucleoside binding; adenyl nucleotide binding; adenyl ribonucleotide binding; ATP binding; kinase activity
Process: sulfur metabolic process; sulfate assimilation; metabolic process; cellular metabolic process; primary metabolic process; carbohydrate metabolic process

## References
PMID 9169867, PMID 14562095, PMID 14562106

Protein: Probable gluconokinase (YDR248C, UniProt Q03786); also called Gluconate kinase